# ATP synthase subunit e, mitochondrial (gene ATP5I, UniProt P56385, HMDBP01338, locus 4p16.3); also called ATPase subunit e

Organism: Homo sapiens
Type: enzyme
Location: Mitochondrion; Mitochondrion inner membrane
General function: Involved in hydrogen ion transmembrane transporter activity
Specific function: Mitochondrial membrane ATP synthase (F(1)F(0) ATP synthase or Complex V) produces ATP from ADP in the presence of a proton gradient across the membrane which is generated by electron transport complexes of the respiratory chain. F-type ATPases consist of two structural domains, F(1) - containing the extramembraneous catalytic core, and F(0) - containing the membrane proton channel, linked together by a central stalk and a peripheral stalk. During catalysis, ATP synthesis in the catalytic domain of F(1) is coupled via a rotary mechanism of the central stalk subunits to proton translocation. Part of the complex F(0) domain. Minor subunit located with subunit a in the membrane
Domains: ATP-synt_E (PF05680)

## Associated metabolites
Adenosine triphosphate; ADP; Phosphate; Water

## Gene Ontology
Component: mitochondrial proton-transporting atp synthase complex, coupling factor f(o); cell part; membrane part; mitochondrial membrane part
Function: monovalent inorganic cation transmembrane transporter activity; transmembrane transporter activity; substrate-specific transmembrane transporter activity; ion transmembrane transporter activity; cation transmembrane transporter activity; inorganic cation transmembrane transporter activity; transporter activity; hydrogen ion transmembrane transporter activity
Process: cellular nitrogen compound metabolic process; nucleobase, nucleoside, nucleotide and nucleic acid metabolic process; nucleobase, nucleoside and nucleotide metabolic process; nucleoside phosphate metabolic process; nucleotide metabolic process; nitrogen compound metabolic process; atp biosynthetic process; metabolic process; atp synthesis coupled proton transport; purine nucleotide metabolic process; purine nucleotide biosynthetic process; purine nucleoside triphosphate biosynthetic process; purine ribonucleoside triphosphate biosynthetic process

## References
PMID 15489334, PMID 19892738